putative chitobiose transport system permease protein
KEGG ortholog K17245
Symbol: chiF

Pathways
- ABC transporters (map02010)

Functional classification
- KEGG Orthology (KO) > Brite Hierarchies > Protein families: signaling and cellular processes > Transporters
- Transporters > ABC transporters, prokaryotic type > Saccharide, polyol, and lipid transporters > Putative chitobiose transporter

Genes in model organisms
- Synechocystis sp. PCC 6803: lacF

Cross-references
- COG: COG1175
- TC: 3.A.1.1.40

References
- Kazanov MD et al. Functional diversification of ROK-family transcriptional regulators of sugar catabolism in the Thermotogae phylum. Nucleic Acids Res 41:790-803 (2013) doi:10.1093/nar/gks1184
